Relations of Homo sapiens PRDM9 in Comparative Toxicogenomics Database, through Pathway Commons
Pathway Commons computed the links between genes from records about chemicals. Many just mean that two genes share a chemical or a treatment in the cited papers.

PRDM9 is affected by CGP 52608 [PMID 28238834]; benzo[a]pyrene [PMID 27901495]; bisphenol A [PMID 31601247]; sodium arsenite [PMID 29301061].
PRDM9 is in a complex with RORA.